Text mining of the figure suggests these Homo sapiens genes: IAPP, IL1B, IL16

Caption: The interorgan crosstalk involved in β-cell failure. Representative pathways from metabolic organs involved in a reduction of functional β-cell mass are illustrated. Although adiponectin, preferentially secreted from lean adipose tissue, may have protective effects on β-cells, leptin, which is secreted more from obese adipose tissue, negatively impacts β-cell function and mass via direct and indirect pathways. Leptin suppresses the bioactivity of osteocalcin, which is essential for β-cell function and expansion, through the modulation of sympathetic tone signals delivered to osteoblasts, creating a feed-forward interplay among adipose tissue, the brain, bone, and β-cells. Conversely, insulin enhances osteocalcin bioactivity through the activation of osteoclastic bone resorption. Meanwhile, excess FFA spillover from obese adipose tissue induces insulin resistance in insulin sensitive organs such as muscle and liver, resulting in overload of β-cells by excess insulin demand. Additionally, skeletal muscle and liver might exert detrimental effects of β-cell function by secreting proinflammatory cytokines and chemokines in this setting. Glucagon promotes Kisspeptin 1 production in hepatocyte, which mediates an alternative pathway from liver to β-cells. Furthermore, FFA induces the production of chemokines in β-cells, recruiting M1 macrophages into islets. In the diabetic milieu, hyperglycemia and IAPP derived from β-cells synergistically promote inflammatory responses through the promotion of IL-1β biosynthesis in M1 macrophages.
Paper: Interorgan Crosstalk Contributing to β-Cell Dysfunction. Katsuya Tanabe, et al. J Diabetes Res. 2017;2017:3605178. PMC5266810, Figure 1
Pathway figure: Interorgan crosstalk involved in Beta-cell failure
